# ydcH regulon

Organism: Bacillus subtilis subsp. subtilis str. 168
Source: Abasy Atlas

Repressed targets (3):
- ydcF (BSU04750), hypothetical protein: weak evidence
- ydcG (BSU04760), hypothetical protein: weak evidence
- ydcH (BSU04770), MarR family transcriptional regulator: weak evidence

Regulator gene: BSU04770, putative transcriptional regulator
